Possible Homo sapiens genes, matched automatically to the figure's text: ATF6, ATF4, EIF2A, XBP1, TRAF2

Caption: Signaling by PERK, IRE1, and ATF6. In an unstressed condition, GRP78, the primary sensor of ER stress binds to transmembrane ER proteins, PERK, IRE1, and ATF6, preventing their activation. The accumulation of unfolded proteins leads to dissociation of GRP78 from PERK, IRE1, and ATF6. GRP78, however, binds to the unfolded protein. GRP78 dissociation leads to PERK and IRE1 oligomerization and trans-autophosphorylation of their cytosolic domains. The active phosphorylated PERK (p-PERK, active) in turn phosphorylates eIF2α (p-eIF2α, inactive), leading to attenuation of global protein synthesis. Under these conditions, selected mRNAs, such as ATF4, are translated, which induces the expression of genes involved in restoring ER homeostasis. ATF4 can activate GADD34, which recruits a phosphatase to dephosphorylate p-PERK and reverse translational attenuation. ER-resident p58IPKs is an inhibitor of PERK. Phosphorylation of IRE1 (p-IRE1) activates its endoribonucleolytic activity, which then excises an intron of the XBP1 mRNA to generate a mature XBP1 mRNA, which then encodes for the active protein, XBP1. The XBP1 protein then translocates into the nucleus and supports the ER stress response. Interaction of p-IRE1 with TRAF2 can elicit the activation of the JNK pathway and caspases leading to apoptosis. GRP78 release from the dimeric ATF6 leads to the translocation of its monomeric form to the Golgi, where it undergoes proteolytic processing by the proteases (S1P and S2P). The cleaved ATF6 then translocates to the nucleus where it activates the ERSR genes and chaperones. Alternatively, CHOP/GADD153 can be activated by ATF4, ATF6, or XBP1, which promotes apoptosis by decreasing the levels of antiapoptotic Bcl-2 in the cell. The dotted arrows denote translocation. XBP1 (a) denotes the mature XBP1 mRNA, while XBP1p denotes the protein product of XBP1 (a). The “+” sign signifies activation.
Paper: Endothelial Dysfunction in Diabetes Mellitus: Possible Involvement of Endoplasmic Reticulum Stress?. Basma Basha, et al. Exp Diabetes Res. 2012;2012:481840. PMC3299342, F3
Pathway figure: Signaling by PERK, IRE1, and ATF6
